Pathway figure: Chromatin accessibility is associated with the changed expression of miRNAs that target members of the Hippo pathway during myoblast differentiation
Paper: Chromatin accessibility is associated with the changed expression of miRNAs that target members of the Hippo pathway during myoblast differentiation. Huanhuan Zhou, et al. Cell Death Dis. 2020 Feb;11(2):148. PMC7039994, F8
Automatic matches of the figure's words to Homo sapiens gene names (unchecked): MYOD1, MYOG, MAPK14, MAPK3, MAPK8, MAPK11, MAPK13, MAPK12, MAPK1, MAPK9, MAPK10, TEAD4

Caption: Chromatin accessibility and TFs occupancies were associated with the expression of miRNAs, miRNAs and TFs formed feedback regulation loops through the Hippo and MAPK signaling pathways to regulate C2C12 myoblast differentiation.
